# MIURA_W/G_LIGHT-HARVESTING-COMPLEX_DN

Organism: Arabidopsis thaliana
Source: PlantGSEA

Down-Entity List : Down W vs G -light-harvesting complex-Fold change >= 2.0 custom selection (Table S1 PubmedID:20400527)

The yellow variegated2 (var2) mutant in Arabidopsis thaliana has been studied as a typical leaf-variegated mutant whose defect results from the lack of FtsH2 metalloprotease in chloroplasts. The var2 green sectors suffer from photo-oxidative stress and accumulate high levels of reactive oxygen species (ROS) because of compromised Photosystem II repair. This study investigated and compared microarray-based expression profiles of green and white sectors of var2 leaves. Results suggest that ROS that accumulate in chloroplasts of var2 green sectors do not cause much significant change in the transcriptional profile related to ROS signalling and scavenging. By contrast, transcriptome in the white sectors apparently differs from those in the green sectors and wild type. Numerous genes related to photosynthesis and chloroplast functions were repressed in the white sectors. Furthermore, many genes related to oxidative stress were up-regulated. Among them, ROS scavenging genes were specifically examined, such as Cu/Zn superoxide dismutase 2 (CSD2), that were apparently up-regulated in white but not in the green sectors. Up-regulation of CSD2 appears to be partly attributable to the lack of a microRNA (miR398) in the white sectors. It was concluded that the white sectors exhibit a response to oxidative and other stresses, including CSD2 up-regulation, which might be commonly found in tissues with abnormal chloroplast differentiation

Genes (16):
- CAB1 (chlorophyll A/B binding protein 1)
- CAB2 (chlorophyll A/B-binding protein 2)
- CAB3 (chlorophyll A/B binding protein 3)
- LHB1B1 (light-harvesting chlorophyll-protein complex II subunit B1)
- LHB1B2 (photosystem II light harvesting complex protein B1B2)
- LHCA1 (chlorophyll a-b binding protein 6)
- LHCA2 (photosystem I light harvesting complex protein)
- LHCA3 (PSI type III chlorophyll a/b-binding protein)
- LHCA4 (light-harvesting chlorophyll-protein complex I subunit A4)
- Lhca6 (PSI type II chlorophyll a/b-binding protein (Lhca2*1))
- LHCB2.1 (photosystem II light harvesting complex protein 2.1)
- LHCB2.2 (photosystem II light harvesting complex protein 2.2)
- LHCB3 (light-harvesting chlorophyll B-binding protein 3)
- LHCB4.1 (light harvesting complex photosystem II)
- LHCB5 (light harvesting complex of photosystem II 5)
- NPQ4 (Chlorophyll A-B binding family protein)

Authors: Liming Lai and Xijin Ge
Collection: Literature
